Relations of Homo sapiens EID1 in Comparative Toxicogenomics Database, through Pathway Commons

EID1 is affected by Arsenic Trioxide [PMID 20458559]; Resveratrol [PMID 23557933]; acrylamide [PMID 32763439]; aflatoxin B1 [PMID 27153756]; benzo[a]pyrene [PMID 19770486, 20106945, 21632981, 22228805, 22316170]; bilirubin IXalpha [PMID 20196124]; bisphenol A [PMID 20678512, 30816183, 32528016, 33221593, 33670352, 34947998]; cadmium atom [PMID 35301059]; carbamazepine [PMID 25979313]; cobalt dichloride [PMID 19320972, 19376846]; cyclosporin A [PMID 25562108]; dicrotophos [PMID 28302478]; diuron [PMID 35967413]; doxorubicin [PMID 29803840]; hydroquinone O-beta-D-glucopyranoside [PMID 17103032]; nickel dichloride [PMID 17312168]; piroxicam [PMID 21858171]; rotenone [PMID 19013527, 29955902]; sarin [PMID 19522546]; sunitinib [PMID 31533062]; torcetrapib [PMID 23228038].